Causal activity model. Organism: Schizosaccharomyces pombe.

1. GTPase activator activity, enabled by TSC1-TSC2 complex (made of tsc1, tsc2) [author statement without traceable support: GO_REF:0000051]
   input: PR:000059629
   occurs in: fungal-type vacuole membrane [GO_REF:0000111]
   part of: negative regulation of TORC1 signaling [GO_REF:0000033]
   directly positively regulates (+) step 2 (rhb1 GTPase activity) [author statement without traceable support: GO_REF:0000051]
2. GTPase activity, enabled by rhb1 [direct assay, experimental: PMID 16262791]
   part of: positive regulation of TORC1 signaling [PMID 16262791, PMID 17121544]
   directly negatively regulates (-) step 6 (PR:000059629 protein serine/threonine kinase activator activity) [direct assay, experimental: PMID 16262791]
3. molecular transducer activity, enabled by GATOR2 complex (made of sea2, sea3, sea4, seh1)
   occurs in: vacuolar membrane [PMID 33534698]
   part of: positive regulation of TORC1 signaling [GO_REF:0000051]
   directly negatively regulates (-) step 4 (GATOR1 complex GTPase activator activity)
4. GTPase activator activity, enabled by GATOR1 complex (made of imp1, npr2, npr3) [mutant phenotype: PMID 29199950]
   occurs in: fungal-type vacuole membrane [PMID 29199950]
   part of: negative regulation of TORC1 signaling [PMID 29199950]
   directly negatively regulates (-) step 9 (Gtr1-Gtr2 GTPase complex protein serine/threonine kinase activator activity) [mutant phenotype: PMID 29199950]
5. guanyl-nucleotide exchange factor activity, enabled by Ragulator complex (made of lam1, lam2, lam3, lam4) [author statement without traceable support: GO_REF:0000051]
   occurs in: fungal-type vacuole membrane [GO_REF:0000051]
   part of: positive regulation of TORC1 signaling [GO_REF:0000051]
   directly positively regulates (+) step 6 (PR:000059629 protein serine/threonine kinase activator activity) [author statement without traceable support: GO_REF:0000051]
6. protein serine/threonine kinase activator activity, enabled by PR:000059629 [direct assay: PMID 16262791]
   part of: positive regulation of TORC1 signaling [PMID 16262791]
   directly positively regulates (+) step 13 (TORC1 complex protein serine/threonine kinase activity) [direct assay: PMID 16262791]
7. guanyl-nucleotide exchange factor activity, enabled by vam6 [genetic interaction: PMID 22344254]
   occurs in: fungal-type vacuole membrane [GO_REF:0000024, GO_REF:0000033, PMID 22344254]
   part of: positive regulation of TORC1 signaling [PMID 22344254]
   directly positively regulates (+) step 9 (Gtr1-Gtr2 GTPase complex protein serine/threonine kinase activator activity) [genetic interaction: PMID 22344254]
8. GTPase activator activity, enabled by FNIP-folliculin RagC/D GAP (made of bhd1, fnp1) [author statement without traceable support: GO_REF:0000051]
   occurs in: fungal-type vacuole membrane [GO_REF:0000051]
   part of: negative regulation of TORC1 signaling [GO_REF:0000051]
   directly negatively regulates (-) step 9 (Gtr1-Gtr2 GTPase complex protein serine/threonine kinase activator activity) [author statement without traceable support: GO_REF:0000051]
9. protein serine/threonine kinase activator activity, enabled by Gtr1-Gtr2 GTPase complex (made of gtr1, gtr2) [biological aspect of ancestor: GO_REF:0000033]
   occurs in: fungal-type vacuole membrane [PMID 29199950]
   part of: positive regulation of TORC1 signaling [PMID 34805795]
   directly positively regulates (+) step 13 (TORC1 complex protein serine/threonine kinase activity) [biological aspect of ancestor: GO_REF:0000033]
10. protein serine/threonine kinase inhibitor activity, enabled by ecl1 [experimental: PMID 39910760]
   part of: negative regulation of TORC1 signaling (part of cellular response to sulfur starvation) [PMID 39910760]
   directly negatively regulates (-) step 13 (TORC1 complex protein serine/threonine kinase activity) [experimental: PMID 39910760]
11. protein serine/threonine kinase inhibitor activity, enabled by ecl2 [sequence orthology: GO_REF:0000024]
   part of: negative regulation of TORC1 signaling (part of cellular response to sulfur starvation) [GO_REF:0000024]
   directly negatively regulates (-) step 13 (TORC1 complex protein serine/threonine kinase activity) [sequence orthology: GO_REF:0000024]
12. protein serine/threonine kinase inhibitor activity, enabled by ecl3 [sequence orthology: GO_REF:0000024]
   part of: negative regulation of TORC1 signaling (part of cellular response to sulfur starvation) [GO_REF:0000024]
   directly negatively regulates (-) step 13 (TORC1 complex protein serine/threonine kinase activity) [sequence orthology: GO_REF:0000024]
13. protein serine/threonine kinase activity, enabled by TORC1 complex (made of mip1, tco89, toc1, tor2, wat1) [direct assay: PMID 28671615]
   part of: TORC1 signaling [PMID 22976295]

Gene products: bhd1, ecl1, ecl2, ecl3, fnp1, gtr1, gtr2, imp1, lam1, lam2, lam3, lam4, mip1, npr2, npr3, rhb1, sea2, sea3, sea4, seh1, tco89, toc1, tor2, tsc1, tsc2, vam6, wat1

Model: TORC1 signaling (GO:0038202)